SynGO synapse annotation of Gpc4
GO-CAM causal activity model. Organism: Mus musculus.
Rationale: Myc-LRRTM4 induces clustering of endogenous GPC4 in coculture assays. HA-GPC4 expressed in 293T cells induces clustering of the excitatory postsynaptic marker PSD-95 but not of the inhibitory postsynaptic marker gephyrin in coculture assays. HA-GPC4-mediated clustering of endogenous LRRTM4 in contacting dendrites requires GAG chains in coculture assays. 21/2/2018 Pim - Abstract: "Glypican binds LRRTM4, but not LRRTM2, in an HS-dependent manner. Glypican 4 (GPC4) and LRRTM4 localize to the pre- and postsynaptic membranes of excitatory synapses, respectively. Consistent with a trans-synaptic interaction, LRRTM4 triggers GPC4 clustering in contacting axons and GPC4 induces clustering of LRRTM4 in contacting dendrites in an HS-dependent manner. ". Experimental description: Experimental Procedures Neuronal Cultures Hippocampal neurons were cultured from P0 Long-Evans rats (Charles River) and plated on poly-D-lysine-coated (Millipore) and laminin-coated (Invitrogen) chamber slides. Plasmids Full-length cDNAs encoding mouse LRRTM4 (accession number AY182031), human LRRTM4 (BC110058), and mouse glypicans GPC1 (BC062902), GPC2 (BC083180), GPC3 (BC036126), GPC4 (BC006622), GPC5 (BC115712) and GPC6 (BC023448) were purchased from Open Biosystems/Thermo Scientific.
Gene products: Gpc4

Annotated activities:
1. activity of Gpc4 [cell-based assay, confocal microscopy, immunodetection assay, over expression analysis: PMID 23911103]
   part of: synaptic membrane adhesion (occurs in glutamatergic synapse (part of hippocampal formation)) [PMID 23911103]